Triptorelin
KEGG drug group DG00732

[Class]
  Hormonal agent
  DG01494  Gonadotropin-releasing hormone receptor agonist

[Members]
  D06247  Triptorelin (USAN/INN)
  D06248  Triptorelin pamoate (USAN)  <US>
  D08649  Triptorelin acetate

[Comment]
  ATC code: L02AE04
